PurR regulon
Leuconostoc mesenteroides subsp. mesenteroides ATCC 8293, RegPrecise 3

Biological process: Purine metabolism
Effector: 5-phosphoribosyl 1-pyrophosphate
Regulator family: PurR
Regulator locus tag: LEUM_1608
Regulog: PurR - Lactobacillaceae
Regulator type: Transcription factor
Regulation mode: repressor
Size: 13 genes in 3 operons
Method: comparative genomics reconstruction; positions are relative to the first gene's start codon

Regulated operons:
- purE-purK-purC-purS-purQ-purL-purF-purM-purN-purH. Site: ATATACGAACTCT at -137 (score 4.1). Genes: purE (LEUM_0718): Phosphoribosylaminoimidazole carboxylase catalytic subunit (EC 4.1.1.21); purK (LEUM_0719): Phosphoribosylaminoimidazole carboxylase ATPase subunit (EC 4.1.1.21); purC (LEUM_0720): Phosphoribosylaminoimidazole-succinocarboxamide synthase (EC 6.3.2.6); purS (LEUM_0721): Phosphoribosylformylglycinamidine synthase, PurS subunit (EC 6.3.5.3); purQ (LEUM_0722): Phosphoribosylformylglycinamidine synthase, glutamine amidotransferase subunit (EC 6.3.5.3); purL (LEUM_0723): Phosphoribosylformylglycinamidine synthase, synthetase subunit (EC 6.3.5.3); purF (LEUM_0724): Amidophosphoribosyltransferase (EC 2.4.2.14); purM (LEUM_0725): Phosphoribosylformylglycinamidine cyclo-ligase (EC 6.3.3.1); purN (LEUM_0726): Phosphoribosylglycinamide formyltransferase (EC 2.1.2.2); purH (LEUM_0727): IMP cyclohydrolase (EC 3.5.4.10) / Phosphoribosylaminoimidazolecarboxamide formyltransferase (EC 2.1.2.3).
- purD-fhs. Site: AAAAACGAACTAT at -106 (score 5.3). Genes: purD (LEUM_0700): Phosphoribosylamine--glycine ligase (EC 6.3.4.13); fhs (LEUM_0701): Formate--tetrahydrofolate ligase (EC 6.3.4.3).
- purA. Site: AAAAAGCAACATT at -132 (score 4.2). Genes: purA (LEUM_1460): Adenylosuccinate synthetase (EC 6.3.4.4).
